iCHOv1: FATTY ACID METABOLISM
Organism: Cricetulus griseus
2 reactions and 5 genes.

reaction | equation | compartment | EC | gene rule | PMID
ACCOAC: Acetyl-CoA carboxylase | Acetyl-CoA + ATP + Bicarbonate -> ADP + H+ + Malonyl CoA + Phosphate | cytosol | 6.4.1.2 | Acaca or Acacb or Acaca or (Acaca and Acacb) or (Acacb and Acaca) | -
PTE9x: Peroxisomal acyl CoA thioesterase | H2O + Octanoyl-CoA (n-C8:0CoA) -> CoA + H+ + Octanoate (n-C8:0) | peroxisome/glyoxysome | - | LOC100761464 or Acot7 or LOC100773433 or LOC100773433 | -

Genes: Acaca, Acacb, LOC100761464, Acot7, LOC100773433